A biochemical reaction

## Equation
(S)-2-Haloacid + H2O <=> (R)-2-Hydroxyacid + Halide

## Compounds
  H2O (C00001, H2O)
  Halide (C00462, HX)
  (S)-2-Haloacid (C02103, C2H2O2XR)
  (R)-2-Hydroxyacid (C02489, C2H3O3R)

## Substrate-product pairs
  (S)-2-Haloacid / (R)-2-Hydroxyacid (RC01005)

The reaction described above: (S)-2-haloacid halidohydrolase
KEGG reaction R03830

## Enzymes
  2-haloacid dehalogenase (configuration-inverting) (EC 3.8.1.10)
  (S)-2-haloacid dehalogenase (EC 3.8.1.2)

## Cross-references
  RHEA: 11195
